ModelSEED biochemistry: compounds

Gloriosine (cpd21220): formula C21H23NO6, charge 0, mass 385.0; SMILES COc1cc2c(c(OC)c1OC)-c1ccc(OC)c(=O)cc1[C@@H](NC=O)CC2; InChIKey HDSXDWASQCHADG-HNNXBMFYSA-N; synonyms N-Deacetyl-N-formylcolchicine; KEGG C19981
Gelsedine (cpd21221): formula C19H25N2O3, charge 1, mass 328.0; SMILES CC[C@H]1[NH2+][C@H]2C[C@@]3(C(=O)N(OC)c4ccccc43)[C@H]3C[C@@H]1[C@@H]2CO3; InChIKey LDBVYQSHIPCQPT-CTSQFDBHSA-O; synonyms (Spiro(3H-indole-3,7'(6'H)-(3,) (6)methano(1H)oxepino(4,3-b)pyrrol)-2(1H)-one,) 2'-ethyl-2',3',3'a, 4',8',8'a-hexahydro-1-methoxy-; KEGG C19982
Conhydrine (cpd21222): formula C8H18NO, charge 1, mass 143.0; SMILES CC[C@@H](O)[C@H]1CCCC[NH2+]1; InChIKey VCCAAURNBULZRR-HTQZYQBOSA-O; synonyms (+)-alpha-Conhydrine; (+)-conhydrine; (R-(R*,S*))-alpha-Ethyl-2-piperidinemethanol; oxyconine; KEGG C19983; reaction: H2 + conhydrinone <=> Conhydrine (rxn28412)
Cerberin (cpd21223): formula C32H48O9, charge 0, mass 576.0; SMILES CO[C@@H]1[C@@H](O)[C@H](C)O[C@@H](O[C@H]2CC[C@@]3(C)[C@H](CC[C@@H]4[C@@H]3CC[C@]3(C)[C@@H](C5=CC(=O)OC5)CC[C@]43O)C2)[C@H]1OC(C)=O; InChIKey UYQMTWMXBKEHJQ-IVHDSYOHSA-N; synonyms 2'-Acetylneriifolin; KEGG C19984
Nantenine (cpd21224): formula C20H22NO4, charge 1, mass 339.0; SMILES COc1cc2c3c(c1OC)-c1cc4c(cc1C[C@@H]3[NH+](C)CC2)OCO4; InChIKey WSVWKHTVFGTTKJ-AWEZNQCLSA-O; KEGG C19985
Convalloside (cpd21225): formula C35H52O15, charge 0, mass 712.0; SMILES C[C@@H]1O[C@@H](O[C@H]2CC[C@]3(C=O)[C@H]4CC[C@]5(C)[C@@H](C6=CC(=O)OC6)CC[C@]5(O)[C@@H]4CC[C@]3(O)C2)[C@H](O)[C@H](O)[C@H]1O[C@@H]1O[C@H](CO)[C@@H](O)[C@H](O)[C@H]1O; InChIKey CAYUJEAJKPLCAV-TZOZDROWSA-N; KEGG C19986
Oleandrin (cpd21226): formula C32H48O9, charge 0, mass 575.0; SMILES CO[C@H]1C[C@H](O[C@H]2CC[C@@]3(C)[C@H](CC[C@@H]4[C@@H]3CC[C@]3(C)[C@@H](C5=CC(=O)OC5)[C@@H](OC(C)=O)C[C@]43O)C2)O[C@@H](C)[C@@H]1O; InChIKey JLPDBLFIVFSOCC-XYXFTTADSA-N; synonyms foliandrin; folinerin; neriolin; neriostene; KEGG C19987; MetaCyc CPD-22584
Strophanthidin (cpd21227): formula C23H32O6, charge 0, mass 404.0; SMILES C[C@]12CC[C@H]3[C@@H](CC[C@]4(O)C[C@@H](O)CC[C@]34C=O)[C@@]1(O)CC[C@@H]2C1=CC(=O)OC1; InChIKey ODJLBQGVINUMMR-HZXDTFASSA-N; synonyms Corchoside A aglycon; KEGG C19988
Taxine B (cpd21228): formula C33H46NO8, charge 1, mass 583.0; SMILES C=C1C(OC(=O)CC(c2ccccc2)[NH+](C)C)CCC2(C)C(O)C(OC(C)=O)C3=C(C)C(=O)CC(O)(C(O)C12)C3(C)C; InChIKey XMZFIBDTPOUHMW-UHFFFAOYSA-O; KEGG C19989
Aconine (cpd21229): formula C25H42NO9, charge 1, mass 499.0; SMILES CC[NH+]1C[C@]2(COC)[C@H](O)C[C@H](OC)[C@]34C1[C@H]([C@H](OC)[C@H]23)[C@]1(O)[C@H]2[C@@H](O)[C@](O)(C[C@H]24)[C@@H](OC)[C@@H]1O; InChIKey SQMGCPHFHQGPIF-JIOYIOPFSA-O; synonyms Jesaconine; KEGG C19990
Euphornin (cpd21230): formula C33H44O9, charge 0, mass 584.0; SMILES CC(=O)OC1CC(OC(C)=O)C(C)(C)/C=C\C(C)C(OC(C)=O)C2(O)CC(C)C(OC(=O)c3ccccc3)C2/C=C\1C; InChIKey BRVXVMOWTHQKHC-LVYIKVSWSA-N; KEGG C19991
Rhodojaponin I (cpd21231): formula C24H36O8, charge 0, mass 452.0; SMILES CC(=O)O[C@H]1[C@H]2CC[C@H]3[C@@](C)(O)[C@@H]4[C@@H]5O[C@@H]5C(C)(C)[C@@]4(O)[C@H](OC(C)=O)C[C@@]13C[C@@]2(C)O; InChIKey BQXZYRJBFJGDSL-MCFSDBFISA-N; synonyms Grayanotoxane-5,6,10,14,16-pentol, 2,3-epoxy-, 6,14-diacetate, (2beta,3beta,6beta,14R)-; KEGG C19992
Virol A (cpd21232): formula C17H24O2, charge 0, mass 260.0; SMILES CCCCC[C@H](O)/C=C/C=C/C#CC#CCCCO; InChIKey UYZBGAFJAALREV-WHLLTAFYSA-N; synonyms (8E,10E,12S)-8,10-Heptadecadiene-4,6-diyne-1,12-diol; KEGG C19993
Virol B (cpd21233): formula C17H26O2, charge 0, mass 262.0; SMILES CCCCCCC/C=C\[C@H](O)C#CC#CCCCO; InChIKey OZXJUTMPBYVTKB-IFCKCIONSA-N; synonyms (8S,9Z)-9-Heptadecene-4,6-diyne-1,8-diol; KEGG C19994
Microcystin RR (cpd21234): formula C49H75N13O12, charge 0, mass 1037.0; SMILES C=C1C(=O)N[C@H](C)C(=O)N[C@@H](CCCNC(N)=[NH2+])C(=O)N[C@@H](C(=O)[O-])[C@H](C)C(=O)N[C@@H](CCCNC(N)=[NH2+])C(=O)N[C@@H](/C=C/C(C)=C/[C@H](C)[C@H](Cc2ccccc2)OC)[C@H](C)C(=O)N[C@@H](C(=O)[O-])CCC(=O)N1C; InChIKey JIGDOBKZMULDHS-UUHBQKJESA-N; KEGG C19995
Microcystin RA (cpd21235): formula C46H67N10O12, charge -1, mass 952.0; SMILES C=C1C(=O)N[C@H](C)C(=O)N[C@@H](CCCNC(N)=[NH2+])C(=O)N[C@@H](C(=O)[O-])[C@H](C)C(=O)N[C@@H](C)C(=O)N[C@@H](/C=C/C(C)=C/[C@H](C)[C@H](Cc2ccccc2)OC)[C@H](C)C(=O)N[C@@H](C(=O)[O-])CCC(=O)N1C; InChIKey RVBWUYJOJNTTSZ-CGZJSGPVSA-M; KEGG C19996
Microcystin YR (cpd21236): formula C52H71N10O13, charge -1, mass 1044.0; SMILES C=C1C(=O)N[C@H](C)C(=O)N[C@@H](Cc2ccc(O)cc2)C(=O)N[C@@H](C(=O)[O-])[C@H](C)C(=O)N[C@@H](CCCNC(N)=[NH2+])C(=O)N[C@@H](/C=C/C(C)=C/[C@H](C)[C@H](Cc2ccccc2)OC)[C@H](C)C(=O)N[C@@H](C(=O)[O-])CCC(=O)N1C; InChIKey OWHASZQTEFAUJC-GJRPNUFSSA-M; KEGG C19997
Anatoxin a(s) (cpd21237): formula C7H17N4O4P, charge 0, mass 252.0; SMILES COP(=O)([O-])ON1C(N)=[NH+]C[C@@H]1CN(C)C; InChIKey FYXHGVMFJYHPFX-ZCFIWIBFSA-N; synonyms Anatoxin-A(S); Phosphoric acid, mono[(5S)-2-amino-5-[(dimethylamino)methyl]-4,5-dihydro-1H-imidazol-1-yl] monomethyl ester; KEGG C19998
Cylindrospermopsin (cpd21238): formula C15H21N5O7S, charge 0, mass 415.0; SMILES C[C@H]1[C@@H](OS(=O)(=O)[O-])C[C@@H]2C[C@H]([C@@H](O)c3cc(=O)[nH]c(=O)[nH]3)[NH+]=C3NC[C@H]1N32; InChIKey LHJPHMKIGRLKDR-VDPNAHCISA-N; synonyms (2aS,3R,4S,5aS,7R)-7-[(R)-(2,6-dioxo-1,2,3,6-tetrahydropyrimidin-4-yl)(hydroxy)methyl]-3-methyl-2,2a,3,4,5,5a,6,7-octahydro-1H-8,8b-diaza-1-azoniaacenaphthylen-4-yl sulfate; KEGG C19999; MetaCyc CPD-18452; ChEBI 88044; reaction: O2 + 2-Oxoglutarate + 7-deoxycylindrospermopsin => CO2 + Succinate + Cylindrospermopsin (rxn49221)
Onchidal (cpd21239): formula C17H24O3, charge 0, mass 276.0; SMILES C=C1CCCC(C)(C)C1C/C=C(C=O)\C=C\OC(C)=O; InChIKey BEKQPDFPPJFVJP-AHSQCEKMSA-N; synonyms [E,(+)]-2-[(E)-2-Acetoxyethenyl]-4-(2,2-dimethyl-6-methylenecyclohexyl)-2-butenal; KEGG C20000
CTX 3C (cpd21240): formula C57H82O16, charge 0, mass 1022.0; SMILES C[C@@H]1C[C@@H]2O[C@@H]3[C@@H](C)[C@H](O)[C@@H]4O[C@]5(CCCO5)[C@@H](C)[C@H](C)[C@H]4O[C@H]3C[C@H]2O[C@H]2C[C@H]3O[C@H]4C/C=C/C[C@H]5O[C@H]6C=C[C@H]7O[C@H]8[C@H](O)[C@H]9OCC=CC[C@@H]9O[C@@H]8C[C@@H]7O[C@@H]6C/C=C\[C@@H]5O[C@@H]4C[C@H](O)[C@]3(C)O[C@@H]2C1; InChIKey BFXGFCYTZARNGN-XHDDPMCTSA-N; synonyms Ciguatoxin 3C; Ciguatoxin CTX 3C; KEGG C20001
Ciguatoxin 4A (cpd21241): formula C60H84O16, charge 0, mass 1060.0; SMILES C=C/C=C/[C@H]1C=CC[C@@H]2O[C@@H]3C[C@@H]4O[C@@H]5C=CC6O[C@@H]7C[C@@H](O)[C@]8(C)O[C@@H]9C[C@H](C)C[C@@H]%10O[C@@H]%11[C@@H](C)[C@H](O)[C@@H]%12O[C@@]%13(CCCO%13)[C@@H](C)[C@H](C)[C@H]%12O[C@H]%11C[C@H]%10O[C@H]9C[C@H]8O[C@H]7C/C=C/CC6O[C@H]5C=C[C@H]4O[C@H]3[C@H](O)[C@H]2O1; InChIKey QFYRPKKCVYDHFZ-VQMWZBMVSA-N; synonyms CTX 4A; Scaritoxin; KEGG C20002
Caribbean ciguatoxin 1 (cpd21242): formula C62H92O19, charge 0, mass 1140.0; SMILES C[C@@H]1C[C@@H]2O[C@@H]3C[C@H](O)[C@]4(C)O[C@@H]5CC[C@@H]6O[C@](O)(CO)CC[C@@]6(C)O[C@@]5(C)C[C@H]4O[C@H]3C[C@H]2O[C@H]2C[C@H]3O[C@H]4C/C=C/C[C@H]5O[C@H]6C=C[C@H]7O[C@H]8C[C@H]9OCC[C@H](O)C[C@@H]9O[C@@H]8C[C@@H]7O[C@@H]6C/C=C\[C@@H]5O[C@@H]4C[C@@H](O)[C@]3(C)O[C@@H]2C1; InChIKey WFCQOYJANLJDGJ-FANYTCEVSA-N; synonyms C-CTX 1; KEGG C20003
Gambierol (cpd21243): formula C43H64O11, charge 0, mass 756.0; SMILES C=CC/C=C\C=C/C1O[C@H]2C[C@H]3O[C@H]4CC[C@H]5O[C@H]6C[C@@]7(C)O[C@@]8(C)[C@@H](O)C[C@H](CCCO)O[C@@H]8C[C@@H]7O[C@@H]6C[C@@H]5O[C@]4(C)C[C@]3(C)O[C@@H]2C=C[C@]1(C)O; InChIKey GKLILONDTZZKRF-DOZYUNSMSA-N; KEGG C20004
Dinophysistoxin 4 (cpd21244): formula C66H101O30S3, charge -3, mass 1472.0; SMILES C=C1C(O)C2OC3(CCC(/C=C/C(C)C4CC(C)=CC5(OC(CC(C)(O)C(=O)OC/C(C)=C/C=C/CCOC(=O)C/C=C/CCC(O)CC(CC(O)C(OS(=O)(=O)[O-])C(O)COS(=O)(=O)[O-])OS(=O)(=O)[O-])CCC5O)O4)O3)CCC2OC1C(O)CC(C)C1OC2(CCCCO2)CCC1C; InChIKey HGVSCTOLRDBUGU-YATGJHGASA-K; synonyms DTX-4; KEGG C20005
Acanthifolicin (cpd21245): formula C44H67O13S, charge -1, mass 836.0; SMILES C=C1[C@@H](O)[C@@H]2O[C@]3(CC[C@H](/C=C/[C@@H](C)[C@@H]4C[C@@]5(C)S[C@H]5[C@@]5(O[C@H](CC(C)(O)C(=O)[O-])CC[C@H]5O)O4)O3)CC[C@H]2O[C@@H]1C(O)C[C@H](C)[C@H]1O[C@@]2(CCCCO2)CC[C@H]1C; InChIKey PBZVIYIWLYRXNM-ZGRMKTROSA-M; synonyms Acanthifolic acid; KEGG C20006
Caribenolide I (cpd21246): formula C33H52O11, charge 0, mass 624.0; SMILES C=C1C(O)CC(=O)C(C)/C(C)=C/CC(O)C2(O)OC(CCC2O)CC2CCC(O2)C(CCCC)OC(=O)C(C)C(O)C2OC12; InChIKey NCSDSPZVIVCVMZ-RQZCQDPDSA-N; KEGG C20007
Hoffmanniolide (cpd21247): formula C42H69O17S, charge -1, mass 878.0; SMILES C=C(C/C(C)=C/C(O)CC(C)CC1CC/C=C\CCCC(O)/C=C/CCC(O)C(O)/C=C/C(=O)O1)CC(O)C(O)C[C@H]1O[C@@H](CC(O)CCO)[C@H](OS(=O)(=O)[O-])[C@H](O)[C@@H]1O; InChIKey ZLGBCMITYMUWJS-LCSHLLEJSA-M; KEGG C20008
Iriomoteolide 1a (cpd21248): formula C29H46O7, charge 0, mass 506.0; SMILES C=C1C[C@@H]2C/C=C/[C@H](O)[C@H](C)/C(C)=C\C(=O)O[C@H](C[C@H](C)[C@H](C)O)[C@@H](C)C/C=C/[C@@](C)(O)[C@](O)(C1)O2; InChIKey LZLQZSMXUGFMJF-OMEQKXGASA-N; synonyms Iriomoteolide-1a; KEGG C20009
Anatibant (cpd21249): formula C34H37Cl2N6O5S, charge 1, mass 710.0; SMILES Cc1cc(C)c2cccc(OCc3c(Cl)ccc(S(=O)(=O)N4CCC[C@H]4C(=O)NCCCNC(=O)c4ccc(C(N)=[NH2+])cc4)c3Cl)c2n1; InChIKey XUHBBTKJWIBQMY-MHZLTWQESA-O; synonyms LF 16-0687; KEGG C20010
Homoyessotoxin (cpd21250): formula C56H82O21S2, charge -2, mass 1156.0; SMILES C=CCC(=C)/C=C/C(C)(O)[C@H]1O[C@@H]2C[C@@H]3O[C@@H]4C[C@@H]5O[C@@H]6C[C@@H]7O[C@@H]8C[C@@H]9O[C@@H]%10C[C@@H]%11O[C@](C)(CCCOS(=O)(=O)[O-])[C@@H](OS(=O)(=O)[O-])C[C@H]%11O[C@H]%10C[C@H]9O[C@H]8CC[C@@]7(C)O[C@@]6(C)CC[C@H](C)[C@H]5O[C@H]4[C@@H](O)[C@@]3(C)O[C@H]2CC1=C; InChIKey RVOXLHZDVJPIKK-SMEADMTJSA-L; synonyms Yessotoxin, 3-de(2-(sulfooxy)ethyl)-3-(3-(sulfooxy)propyl)-; KEGG C20011
Pectenotoxin 2 (cpd21251): formula C47H70O14, charge 0, mass 858.0; SMILES CC1=C/[C@H](C)C[C@@]2(C)CC[C@@H](O2)[C@@]23CC[C@@](C)(C[C@@H](O2)[C@H]2O[C@](C)(CC2=O)[C@@H](O)[C@@H]2CC[C@@]4(CCC[C@H](O4)[C@@H](C)C(=O)O[C@@H]4C[C@@H]([C@@]5(O)OCC[C@@H](C)[C@H]5O)O[C@@H]4/C=C/1)O2)O3; InChIKey PTKFEDGHUVZLPL-LLUYWJARSA-N; synonyms 43-Deoxypectenotoxin 1; PTX 2; KEGG C20012
Brevetoxin B1 (cpd21252): formula C52H74NO17S, charge -1, mass 1017.0; SMILES C=C(C[C@@H]1C[C@H](O)[C@]2(C)O[C@@H]3C[C@@H]4O[C@@H]5C[C@]6(C)O[C@]7(C)CC[C@@H]8O[C@@H]9C[C@]%10(C)O[C@@H]%11C(C)=CC(=O)O[C@H]%11C[C@H]%10O[C@H]9C[C@@H](C)[C@H]8O[C@H]7C[C@H]6O[C@@]5(C)C/C=C\[C@H]4O[C@H]3C[C@H]2O1)C(=O)NCCS(=O)(=O)[O-]; InChIKey LUNOZQKEODBLAF-BTMAFXPRSA-M; KEGG C20013
Brevetoxin B2 (cpd21253): formula C53H79NO17S, charge 0, mass 1033.0; SMILES CC1=CC(=O)O[C@H]2C[C@H]3O[C@H]4C[C@@H](C)[C@H]5O[C@H]6C[C@H]7O[C@@]8(C)C/C=C\[C@H]9O[C@H]%10C[C@H]%11O[C@H](CC(CO)CS(=O)CC([NH3+])C(=O)[O-])C[C@H](O)[C@]%11(C)O[C@@H]%10C[C@@H]9O[C@@H]8C[C@]7(C)O[C@]6(C)CC[C@@H]5O[C@@H]4C[C@]3(C)O[C@H]12; InChIKey JQZZSWFXESQFCL-BRWIRKPWSA-N; KEGG C20014
Brevetoxin C (cpd21254): formula C49H69ClO14, charge 0, mass 916.0; SMILES CC1=CC(=O)O[C@H]2C[C@H]3O[C@H]4C[C@@H](C)[C@H]5O[C@H]6C[C@H]7O[C@@]8(C)C/C=C\[C@H]9O[C@H]%10C[C@H]%11OC(CC(=O)CCl)C[C@H](O)[C@]%11(C)OC%10CC9O[C@@H]8C[C@]7(C)O[C@]6(C)CCC5OC4C[C@]3(C)OC12; InChIKey LLWZTLRNRYPFBO-BLKWTHGMSA-N; synonyms Brevetoxin B, 43-chloro-41-deformyl-41,43-dihydro-41-oxo-; KEGG C20015
Hemibrevetoxin B (cpd21255): formula C28H42O7, charge 0, mass 490.0; SMILES C=C/C=C\CC[C@H]1O[C@H]2CC[C@@]3(C)O[C@H]4[C@@H](O)C[C@@H](CC(=C)C=O)O[C@@H]4C[C@@H]3O[C@@H]2CC[C@]1(C)O; InChIKey HINDCSLBLBWIIV-HWFPZXRZSA-N; KEGG C20016
Satratoxin H (cpd21256): formula C29H36O9, charge 0, mass 528.0; SMILES CC1=C[C@H]2O[C@@H]3CC4OC(=O)/C=C/C=C/[C@@]5([C@H](C)O)OCC/C(=C\C(=O)OC[C@@]2(CC1)[C@]4(C)[C@]31CO1)[C@H]5O; InChIKey MUACSCLQRGEGOE-MOCAONITSA-N; KEGG C20017
Gonyautoxin 5 (cpd21257): formula C10H18N7O7S, charge 1, mass 379.0; SMILES NC1=[NH+][C@@]23[C@@H](N1)[C@H](COC(=O)NS(=O)(=O)[O-])[NH+]=C(N)N2CCC3(O)O; InChIKey JKKCSFJSULZNDN-HGRQIUPRSA-O; synonyms GTX5; Gonyautoxin V; Toxin B1; KEGG C20018
Gonyautoxin 6 (cpd21258): formula C10H18N7O8S, charge 1, mass 395.0; SMILES NC1=[NH+][C@H]2[C@H](COC(=O)NS(=O)(=O)[O-])N(O)C(=[NH2+])N3CCC(O)(O)[C@@]23N1; InChIKey ALRRPAKWGUBPBK-HGRQIUPRSA-O; synonyms GTX6; Gonyautoxin VI; Toxin B2; KEGG C20019